Organism: Homo sapiens

Steps, following the curated links (steps without a link are placed after those that make their inputs):

Step 1: cGAS binds cytosolic DNA
Cyclic GMP-AMP (cGAMP) synthase (cGAS) was identified as a cytosolic DNA sensor, which induced STING-mediated induction of type I interferon (Sun L et al. 2013). Knockdown of cGAS inhibited IRF3 activation and IFN-beta production in human acute monocytic leukemia cell line (THP1) in response to DNA transfection or DNA virus infection. Affinity-purified human or mouse cGAS proteins from transfected human embryonic kidney HEK293T cells were able to catalyze the production of cGAMP in vitro, which stimulated IRF3 dimerization in mouse Raw264.7 cells (mouse Abelson murine leukemia virus-induced tumor cell line). The catalytic activity of cGAS was shown to depend on the presence of DNA (Sun L et al. 2013). Sun L et al. suggested that sGAS acts as a cytosolic DNA sensor, which triggers type I interferon induction by producing the second messenger cGAMP in mammalian cells.
cGAS + cGAS ligands → cGAS:dsDNA
Takes place in: cytosol
Where:
  cGAS ligands = any of HSV1 dsDNA, viral DNA with 3' sticky ends, M. tuberculosis dsDNA, L. monocytogenes dsDNA
  viral DNA with 3' sticky ends = complex of viral minus strand DNA with sticky 3' end, viral plus strand DNA with sticky 3' end
  cGAS:dsDNA = complex of cGAS, cGAS ligands
Evidence (PubMed): 23258413
Followed by: step 2

Step 2: cGAS produces cyclic GMP-AMP
Cyclic dinucleotides (such as c-di-GMP and c-di-AMP) are signaling molecules produced by bacteria. In host cells they are recognized by DNA sensors such as DDX41 and STING to trigger IFN production in a STING-dependent manner (Burdette DL et al. 2011; Yin Q et al. 2012; Parvatiyar K et al. 2012). Cyclic adenosine monophosphate-guanosine monophosphate (cyclic GMP-AMP, cGAMP) has been also implicated in stimulating host responses via STING (Wu J et al. 2013). Chemically synthesized cGAMP was shown to induce IFN-beta production in mouse fibrosarcoma cell line L929 with much higher potency than c-di-GMP and c-di-AMP. Most importantly, cGAMP was identified as the first cyclic di-nucleotide produced by mammalian cells (Wu J et al. 2013). DNA transfection or DNA virus infection of human and mouse cells triggered production of the endogenous second messenger cGAMP, which in turn interacted with STING to activate dimerization of IRF3 and induction of IFN beta (Wu J et al. 2013). cGAMP synthase (cGAS) was reported to catalyze the cGAMP production in the presence of DNA (Sun L et al. 2013). The structural study showed that cGAMP generated by cGAS contains G(2',5')pA and A(3',5')pG phosphodiester linkages, which is distinct from bacterial 3',5' cyclic dinucleotides (Gao P et al. 2013).
GTP + ATP → cGAMP + 2 PPi
Takes place in: cytosol
Catalysed by: cGAS:dsDNA, 2',3'-cyclic GMP-AMP synthase activity (active unit: cGAS) (EC 2.7.7.86)
Where:
  cGAMP = c-GMP-AMP(2-)
Evidence (PubMed): 23142775, 23258412, 23258413, 22705373, 23647843, 21947006
Followed by: step 5

Step 3: STING dimerization
STING dimerization is essential for the induction of IFN response (Sun W et al. 2009; Burdette DL et al. 2011; Jin L et al. 2011; Ouyang S et al. 2012). Mouse Sting/Myps has been also reported to exist as a dimer constitutively [Jin L et al 2008]. Moreover, STING can function as a ROS sensor, which forms a disulfide‑linked homodimer under conditions of oxidative stress in HEK293T cells (Jin L et al 2010). Structural studies revealed that the strictly conserved cytosolic aa 153‑173 region of STING participates in dimerization via hydrophobic interactions (Ouyang S et al. 2012).
STING was shown to undergo K63‑linked ubiquitination, which may facilitate its dimerization (Tsuchid T et al. 2010; Zhang J et al. 2012). The de‑ubiquitinating enzyme, severe acute respiratory syndrome coronavirus type 1 (SARS‑CoV-1) 1a‑encoded papain‑like protease (PLPro or nsp3), inhibits the ubiquitination of STING (Chen X et al. 2014).
2 MITA (STING1)(1-379) → STING:STING
Takes place in: endoplasmic reticulum membrane
Positive regulators: K63polyUb-STING (STING1)
Where:
  STING:STING = complex of 2 MITA (STING1)(1-379)
  K63polyUb-STING (STING1): with ubiquitinylated lysine at 150
Evidence (PubMed): 21813776, 22728658, 21170271, 22579474, 19433799, 21947006, 24622840
Follows, from another pathway: SARS-CoV-1 nsp3 deubiquinates K63-linked pUb-STING; STING ubiquitination by TRIM32 or TRIM56
Followed by: step 5, step 4
Leads on, in another pathway, to: STING recruits TBK1 and STAT6; STING recruits TBK1 and IRF3

Step 4: STING binds c-di-GMP
Cyclic di-GMP (c-di-GMP) and cyclic-di-AMP (c-di-AMP) are ubiquitous secondary messengers secreted by bacteria, but not by eukarya. UV cross-linking experiment with radiolabeled c-di-GMP in lysates of human embryonic kidney 293T (HEK293T) cells expressing mouse Sting showed that STING recognizes and directly binds to c-di-GMP [Burdette DL et al 2011]. STING was reported to contain multiple trans-membrane regions at its N-terminus while its C-terminal domain (CTD) is cytosolic. Mutational analysis showed that the CTD is responsible for the binding to c-di-GMP and this binding enhances the recruitment of TBK1 by STING [Ouyang S et al 2012]. Furthermore, a C-terminal tail (CTT) within the CTD interacts with and activates TBK1 and IRF3 [Tanaka Y and Chen ZJ 2012]. Impotantly, Sting is required for both c-di-GMP and c-di-AMP induced type I IFN production in mouse cultured macrophages infected with intracellular pathogens in vitro [Jin L et al 2011; Sauer JD et al 2011]. Low levels of STING protein expressed in human embryonic kidney (HEK293T) cells were sufficient to reconstitute the responsiveness of the cells to both c-di-GMP and c-di-AMP [Burdette DL et al 2011]. However, structural studies of STING revealed, that STING prefers c-di-GMP over c-di-AMP [Ouyang S et al 2012].
Several studies have demonstrated that human STING functions as a dimer and STING dimerization was essential for the induction of IFN response [Sun W et al 2009; Burdette DL et al 2011; Jin L et al 2011; Ouyang S et al 2012]. Mouse Sting/Myps has been also reported to exist as a dimer constitutively [Jin L et al 2008]. Moreover, STING can function as a ROS sensor, which forms a disulfide-linked homodimer under conditions of oxidative stress in HEK293T cells [Jin L et al 2010]. Structure analysis of the C-terminal domain in complex with c-di-GMP revealed that two STING molecules associate with one molecule of c-di-GMP [Ouyang S et al 2012; Yin Q et al 2012; Scu C et al 2012]. The STING dimer is thought to have a V-shaped structure, and the c-di-GMP binding site is located at the bottom of the V of the dimer interface [Scu C et al 2012]. Isothermal titration calorimetry (ITC) experiments confirmed the stoichiometry of STING to c-di-GMP as 2:1 with a binding dissociation constant (Kd) of ~2.4 microM [Yin Q et al 2012; Scu C et al 2012]. The data are consistent with a previous measurement of mouse STING CTD binding affinity to c-di-GMP using equilibrium dialysis [Burdette DL et al 2011]. Although STING is considered as a direct sensor of bacterial c-di-GMP, it is noteworthy, that the binding affinity of c-di-GMP to mammalian STING is much weaker than to bacterial sensors. For example, E.coli protein YcgR binds to c-di-GMP with a Kd of ~0.84 microM [Ryjenkov DA et al 2006]. Also taking into account that, the normal concentration of c-di-GMP in bacteria varies from 0.1~10 microM, it remains to be determined whether STING binds to c-di-GMP under physiological conditions.
STING:STING [endoplasmic reticulum membrane] + c-di-GMP [cytosol] → STING:c-di-GMP [cytoplasmic vesicle membrane]
Where:
  STING:c-di-GMP = complex of c-di-GMP, STING:STING
Evidence (PubMed): 18559423, 21813776, 22728658, 21098106, 21170271, 22579474, 22394562, 16920715, 19433799, 22705373, 21947006
Leads on, in another pathway, to: STING recruits TBK1 and IRF3

Step 5: STING binds cyclic GMP-AMP
Direct binding assays with radiolabeled substrate showed that the association of STING protein (residues 139-379) with [32P]-cGAMP was inhibited in the presence of competing cold cGAMP, c-di-GMP or c-di-AMP, suggesting that the cGAMP binding sites on STING might overlap with those that interact with c-di-GMP and c-di-AMP (Wu J et al.2013). Indeed, mutations of several residues that were shown to participate in the binding of STING to c-di-GMP, including S161Y, Y240S and N242A, also impaired the binding of STING to cGAMP (Yin Q et al. 2012; Wu J et al.2013). Structural study revealed that cGAMP generated by cGAS contains G(2',5')pA and A(3',5')pG phosphodiester linkages, which is distinct from bacterial 3',5' cyclic dinucleotides (Gao P et al. 2013).
STING:STING [endoplasmic reticulum membrane] + cGAMP [cytosol] → STING:cGAMP [cytoplasmic vesicle membrane]
Where:
  STING:cGAMP = complex of STING:STING, cGAMP
Evidence (PubMed): 23258412, 23258413, 22705373, 23647843
Leads on, in another pathway, to: STING recruits TBK1 and IRF3

Step 6: DDX41 binds bacterial c-di-AMP, c-di-GMP
DEAD-Box Helicase 41 (DDX41) is the helicase that senses exogenous DNA in human and mouse cells (Zhang Z et al. 2011, Parvatiyar K et al. 2012). DDX41 was also reported to sense and interact with bacterial secondary messengers cyclic di-GMP or cyclic di-AMP (Parvatiyar K et al. 2012). Upon ligand recognition DDX41 interacts with STING to activate TBK1/IRF3 leading to type 1 IFN production (Zhang Z et al. 2011; Lee KG et al. 2015). Mutagenesis analysis with DDX41 deletion constructs revealed that the central DEAD-box domain of DDX41 mediated the binding with DNA (Zhang Z et al. 2011, Parvatiyar K et al. 2012). Knockdown of DDX41 or STING in human cells (THP-1 and PBMC cells) and mouse dendritic cells significantly reduced the cytokine production in response to pathogen-derived DNA or poly(dG:dC) (Zhang Z et al. 2011, Parvatiyar K et al. 2012). DDX41 localized together with STING in the cytoplasm when both DDX41 and STING were co-expressed in HEK293T cells (Zhang Z et al. 2011). Mouse Ddx41 was found to bind Sting and Tbk1 in both resting and poly(dA:dT)-stimulated mouse splenic myeloid dendritic cell (D2SC mDCs) (Zhang Z et al. 2011). Tyr364 and Tyr414 of DDX41 were found to be critical for its recognition of AT-rich DNA and binding to STING, and tandem mass spectrometry identified Tyr414 as the BTK phosphorylation site (Lee KG et al. 2015). Ddx41-Sting interaction was also observed in c-di-GMP- or c-di-AMP-treated D2SC cells (Parvatiyar K et al. 2012). Moreover, knockdown of Ddx41 or Sting inhibited phosphorylation of Tbk1, Irf3, p65 subunit of NF-kappaB and other signal transducers in DNA-stimulated mouse bone marrow-derived (BMDCs) and D2SC cells (Zhang Z et al. 2011, Parvatiyar K et al. 2012). Collectively, these data suggest that DNA triggers DDX41 downstream signaling to type I interferon in a STING-dependent manner.
The E3 ubiquitin ligase TRIM21 was reported to promote the K48-linked ubiquitination and degradation of DDX41 leading to downregulation of the type I interferon production in mouse mDC and human monocytes THP-1 (Zhang Z et al. 2013).
DDX41 + c-di-AMP, c-di-GMP → DDX41:c-di-AMP, c-di-GMP
Takes place in: cytosol
Where:
  c-di-AMP, c-di-GMP = any of c-di-AMP, c-di-GMP
  c-di-AMP = cyclic purine dinucleotide
  DDX41:c-di-AMP, c-di-GMP = complex of DDX41, c-di-AMP, c-di-GMP
Evidence (PubMed): 23142775, 21892174, 25704810, 23222971
Leads on, in another pathway, to: STING recruits TBK1 and IRF3

Step 7: DDX41 binds viral dsDNA
The helicase DDX41 was shown to sense exogenous DNA in human and mouse cells (Zhang Z et al. 2011, Parvatiyar K et al. 2012). DDX41 was also reported to sense and interact with bacterial secondary messengers cyclic di-GMP or cyclic di-AMP (Parvatiyar K et al. 2012). Mutagenesis analysis with DDX41 deletion constructs revealed that the central DEAD-box domain of DDX41 mediated the binding with DNA (Zhang Z et al. 2011, Parvatiyar K et al. 2012). Knockdown of DDX41 or STING in human cells (THP-1 and PBMC cells) and mouse dendritic cells significantly reduced the cytokine production in response to pathogen-derived DNA or poly(dG:dC) (Zhang Z et al. 2011, Parvatiyar K et al. 2012). DDX41 localized together with STING in the cytoplasm when both DDX41 and STING were co-expressed in HEK293T cells (Zhang Z et al. 2011). Mouse Ddx41 was found to bind Sting and Tbk1 in both resting and poly(dA:dT)-stimulated mouse splenic myeloid dendritic cell (D2SC mDCs) (Zhang Z et al. 2011). Ddx41-Sting interaction was also observed in c-di-GMP- or c-di-AMP-treated D2SC cells (Parvatiyar K et al. 2012). Moreover, knockdown of Ddx41 or Sting inhibited phosphorylation of Tbk1, Irf3, p65 subunit of NF-kappaB and other signal transducers in DNA-stimulated mouse bone marrow-derived (BMDCs) and D2SC cells (Zhang Z et al. 2011, Parvatiyar K et al. 2012). Collectively, these data suggest that DNA triggers DDX41 downstream signaling to type I interferon in a STING-dependent manner.
The E3 ubiquitin ligase TRIM21 was reported to promote the K48-linked ubiquitination and degradation of DDX41 leading to downregulation of the type I interferon production in mouse mDC and human monocytes THP-1 (Zhang Z et al. 2013).
DDX41 + DDX41 viral ligand → DDX41:DDX41 ligand
Takes place in: cytosol
Negative regulators: TRIM21
Where:
  DDX41 viral ligand = any of HSV1 dsDNA, VV dsDNA
  DDX41:DDX41 ligand = complex of DDX41, DDX41 viral ligand
Evidence (PubMed): 23142775, 21892174, 23222971
Leads on, in another pathway, to: STING recruits TBK1 and IRF3

Step 8: IFI16 binds cytosolic dsDNA
Interferon (IFN)-inducible IFI16 protein was shown to be critical for type I IFN and pro inflammatory responses in viral DNA-stimulated human and mouse cells [Unterholzner L et al 2010; Kerur N et al 2011; Li T et al 2012]. Despite being predominantly nuclear, IFI16 can sense pathogenic DNA in both the cytoplasm and the nucleus. Cytosolic IFI16 can directly bind viral dsDNA motifs via its HIN200 domains in human monocytic leukemia THP-1 cell extracts. IFI16-mediated response to cytosolic DNA was reported to induce type I IFN production in a STING-TBK1- and IRF3 dependent manner [Unterholzner L et al 2010].
Nuclear IFI16 can detect kaposi sarcoma-associated herpesvirus (KSHV) DNA which results in IL-1beta maturation and caspase-1 inflammasome activation in human cells [Kerur N et al 2011]. Importantly, acetylation of the nuclear localization signal (NLS) of IFI16 in lymphocytes and macrophages leads to cytosolic accumulation of IFI16 and is important for its type I IFN stimulation ability in cytoplasm [Li T et al 2012].
IFI16 ligands + IFI16 → dsDNA:IFI16
Takes place in: cytosol
Where:
  IFI16 ligands = any of VV dsDNA, viral DNA with 3' sticky ends, HSV1 dsDNA, L. monocytogenes dsDNA
  dsDNA:IFI16 = complex of IFI16 ligands, IFI16
Evidence (PubMed): 21575908, 20890285, 22691496
Leads on, in another pathway, to: STING recruits TBK1 and IRF3

Participating genes (sub-pathways included) (16): CGAS, DDX41, DTX4, IFI16, IRF3, MRE11, NLRC3, NLRP4, PRKDC, STAT6, STING1, TBK1, TREX1, TRIM21, XRCC5, XRCC6

These steps make up the pathway: STING mediated induction of host immune responses
Reactome R-HSA-1834941; GO: positive regulation of type I interferon production (GO:0032481)

Parent pathway: Cytosolic sensors of pathogen-associated DNA
Sub-pathways:
- STAT6-mediated induction of chemokines
- IRF3-mediated induction of type I IFN

STING (stimulator of IFN genes; also known as MITA/ERIS/MPYS/TMEM173) is an endoplasmic reticulum (ER) resident, which is required for effective type I IFN production in response to nucleic acids. Indeed, select pathogen-derived DNA or RNA were shown to activate STING in human and mouse cells (Ishikawa H and Barber GN 2008; Ishikawa H et al. 2009; Sun W et al. 2009; Prantner D et al. 2010). Importantly, in vitro studies have shown that STING is essential for Mycobacterium tuberculosis (Manzanillo PS et al. 2012), Plasmodium falciparum (Sharma S et al. 2011) and human immunodeficiency virus (HIV) induced type I IFN production [Yan N et al 2010]. Mycobacterium tuberculosis, plasmodium falciparum and HIV are three deadliest pathogens, which kill millions of people each year worldwide.
STING has been also implicated in type I IFN response which was stimulated by fusion of viral and target-cell membrane in a manner independent of DNA, RNA and viral capsid [Holm CK et al 2012].
Under steady state conditions, STING is positioned at the translocon complex within the ER membrane. However upon stimulation with intracellular DNA it translocates from ER to perinuclear vesicles via the Golgi by mechanisms that remain unclear (Ishikawa H and Barber GN 2008; Sun W et al. 2009; Ishikawa H et al. 2009; Saitoh T et al. 2009). Mouse Sting trafficking in dsDNA-stimulated mouse embryonic fibroblasts (MEF) cells was found to depend on autophagy-related gene 9a (Atg9a) (Saitoh T et al. 2009).
STING was reported to function as a signaling adaptor or coreceptor in response to cytosolic dsDNA (Unterholzner L et al. 2010; Zhang Z et al. 2011). STING was also shown to function as a direct DNA sensor to induce the innate immune response in human telomerase fibroblasts (hTERT-BJ1) and murine embryonic fibroblasts (MEFs) (Abe T et al. 2013). Additionally, STING is thought to function as a direct sensor of cyclic dinucleotides. STING was shown to interact directly with c-di-GMP in human embryonic kidney HEK293T cell lysates (Burdette DL et al. 2011). Once STING is stimulated, its C-terminus serves as a signaling scaffold to recruit IRF3 and TBK1, which leads to TBK1-dependent phosphorylation of IRF3 (Tanaka Y and Chen ZJ 2012).
Mouse, but not human STING, can also bind vascular disrupting agents 5,6-dimethylxanthenone-4-acetic acid (DMXAA) and the antiviral small molecule 10-carboxymethyl-9-acridanone (CMA) to induce type I IFN production, suggesting a species-specific drug effect on the STING-mediated host response (Conlon J et al. 2013; Cavlar T et al. 2013).
Evidence (PubMed): 23478444, 23585680, 22394562, 18724357, 20890285, 22706339, 19926846, 20871604, 23604073, 22607800, 21892174, 21820332, 19776740, 19433799, 21947006, 20107183